Organism: Clostridium beijerinckii (strain ATCC 51743 / NCIMB 8052) (Clostridium acetobutylicum)

Sub-pathway: D-glyceraldehyde 3-phosphate and glycerone phosphate from D-glucose
Step 2 of 4: Glucose-6-phosphate isomerase, gene pgi (Cbei_0341), UniProt A6LQ99, EC 5.3.1.9
  alpha-D-glucose 6-phosphate = beta-D-fructose 6-phosphate [RHEA:11816]
  Location: Cytoplasm
  Function: Catalyzes the reversible isomerization of glucose-6-phosphate to fructose-6-phosphate.
  Evidence for the pathway: by sequence model
Step 4 of 4: Fructose-bisphosphate aldolase class 1, gene fda (Cbei_3039), UniProt A6LXU8, EC 4.1.2.13
  beta-D-fructose 1,6-bisphosphate = D-glyceraldehyde 3-phosphate + dihydroxyacetone phosphate [RHEA:14729]
  Evidence for the pathway: by sequence model

Sub-pathway: D-glyceraldehyde 3-phosphate from glycerone phosphate
Step 1 of 1: Triosephosphate isomerase, gene tpiA (Cbei_0599), UniProt A6LR06, EC 5.3.1.1
  D-glyceraldehyde 3-phosphate = dihydroxyacetone phosphate [RHEA:18585]
  Location: Cytoplasm
  Function: Involved in the gluconeogenesis. Catalyzes stereospecifically the conversion of dihydroxyacetone phosphate (DHAP) to D-glyceraldehyde-3-phosphate (G3P).
  Evidence for the pathway: by sequence model

Sub-pathway: pyruvate from D-glyceraldehyde 3-phosphate
Step 2 of 5: Phosphoglycerate kinase, gene pgk (Cbei_0598), UniProt A6LR05, EC 2.7.2.3
  (2R)-3-phosphoglycerate + ATP = (2R)-3-phospho-glyceroyl phosphate + ADP [RHEA:14801]
  Location: Cytoplasm
  Evidence for the pathway: by sequence model
Step 3 of 5: 2,3-bisphosphoglycerate-dependent phosphoglycerate mutase, gene gpmA (Cbei_1759), UniProt A6LUA1, EC 5.4.2.11
  (2R)-2-phosphoglycerate = (2R)-3-phosphoglycerate [RHEA:15901]
  Evidence for the pathway: by sequence model
Step 3 of 5: 2,3-bisphosphoglycerate-independent phosphoglycerate mutase, gene gpmI (Cbei_0600), UniProt A6LR07, EC 5.4.2.12
  (2R)-2-phosphoglycerate = (2R)-3-phosphoglycerate [RHEA:15901]
  Cofactors: Mn(2+)
  Function: Catalyzes the interconversion of 2-phosphoglycerate and 3-phosphoglycerate.
  Evidence for the pathway: by sequence model
Step 4 of 5: Enolase, gene eno (Cbei_0602), UniProt A6LR09, EC 4.2.1.11
  (2R)-2-phosphoglycerate = phosphoenolpyruvate + H2O [RHEA:10164]
  Cofactors: Mg(2+)
  Location: Cytoplasm. Secreted. Cell surface
  Evidence for the pathway: by sequence model

Pathway: glycolysis (carbohydrate degradation) in Clostridium beijerinckii (strain ATCC 51743 / NCIMB 8052) (Clostridium acetobutylicum).
